Causal activity model. Organism: Danio rerio.

1. activity of dkk1b [PMID 30759383]
   is causally upstream of or within, negative effect (-) step 2 (animal organ regeneration) [PMID 30759383]
2. animal organ regeneration
   occurs in: ovary [PMID 30759383]
3. activity of nanos2 [PMID 30759383]
   is causally upstream of or within step 4 (germ-line stem cell population maintenance) [PMID 30759383]
4. germ-line stem cell population maintenance
   occurs in: ovary [PMID 30759383]
5. activity of nanos2 [PMID 30759383]
   is causally upstream of or within step 6 (germ-line stem cell population maintenance) [PMID 30759383]
6. germ-line stem cell population maintenance
   occurs in: ovary [PMID 30759383]

Gene products: dkk1b, nanos2

Model: germline stem cell and ovary regeneration ZDB-PUB-190214-9